2-(Hydroxysulfanyl)hercynine + Reduced acceptor <=> Ergothioneine + Acceptor + H2O
KEGG reaction R11865

[Equation]
2-(Hydroxysulfanyl)hercynine + Reduced acceptor <=> Ergothioneine + Acceptor + H2O

[Compounds]
  H2O (C00001, H2O)
  Acceptor (C00028)
  Reduced acceptor (C00030)
  Ergothioneine (C05570, C9H16N3O2S)
  2-(Hydroxysulfanyl)hercynine (C21731, C9H16N3O3S)

[Enzymes]
  hercynylcysteine S-oxide lyase (EC 4.4.1.36)

[Comment]
  spontaneous, after R11864 (overall reaction: R11023)

[Cross-references]
  RHEA: 52787
